EC 6.3.1.18: gamma-glutamylanilide synthase (BRENDA)
Reaction: ATP + L-glutamate + aniline = ADP + phosphate + N5-phenyl-L-glutamine
Class: Ligases > Forming carbon-nitrogen bonds > Acid—ammonia (or amine) ligases (amide synthases)
Synonyms: atdA1, dcaQ, tdnQ
MetaCyc pathways: aniline degradation

Protein:
- Acinetobacter sp., Acinetobacter sp. YAA [Takeo 2013]

Natural substrates and products:
- ATP + L-glutamate + aniline -> ADP + phosphate + N5-phenyl-L-glutamine (100% activity); Acinetobacter sp., Acinetobacter sp. YAA [Takeo 2013]

Substrates and products:
- ATP + L-glutamate + 2-chloroaniline -> ? (92% activity compared to aniline); Acinetobacter sp., Acinetobacter sp. YAA [Takeo 2013]
- ATP + L-glutamate + 2-methylaniline -> ? (40% activity compared to aniline); Acinetobacter sp., Acinetobacter sp. YAA [Takeo 2013]
- ATP + L-glutamate + 3-chloroaniline -> ? (69% activity compared to aniline); Acinetobacter sp., Acinetobacter sp. YAA [Takeo 2013]
- ATP + L-glutamate + 3-methylaniline -> ? (27% activity compared to aniline); Acinetobacter sp., Acinetobacter sp. YAA [Takeo 2013]
- ATP + L-glutamate + 4-chloroaniline -> ? (92% activity compared to aniline); Acinetobacter sp. [Takeo 2013]
- ATP + L-glutamate + 4-methylaniline -> ? (45% activity compared to aniline); Acinetobacter sp. [Takeo 2013]

Metals and ions:
- Mg2+ (required, 5 mM used in assay conditions); Acinetobacter sp. [Takeo 2013]

Subunits:
- homohexamer (6 * 55000, SDS-PAGE); Acinetobacter sp. [Takeo 2013]

Molecular weight:
- 350000 Da (gel filtration); Acinetobacter sp. [Takeo 2013]
- 55000 Da (6 * 55000, SDS-PAGE); Acinetobacter sp. [Takeo 2013]

pH optimum:
- 8-10; Acinetobacter sp. [Takeo 2013]

Temperature optimum:
- 40 °C; Acinetobacter sp. [Takeo 2013]

Cloning:
- expressed in Escherichia coli strain SO58; Acinetobacter sp. [Takeo 2013]

Purification:
- Hi-Trap Q Sepharose column chromatography and Hi-Trap butyl FF column chromatography; Acinetobacter sp. [Takeo 2013]

Names used:
- atdA1; Acinetobacter sp. [Takeo 2013]

References:
[Takeo 2013] Takeo, M.; Ohara, A.; Sakae, S.; Okamoto, Y.; Kitamura, C.; Kato, D.; Negoro, S. Function of a glutamine synthetase-like protein in bacterial aniline oxidation via gamma-glutamylanilide (2013), J. Bacteriol., 195, 4406-4414.